# MAB21L2
Organism: Homo sapiens
Identifier: Q9Y586
Protein name: Protein mab-21-like 2

Regulation collected from pathway and interaction resources:
PAX6 (Paired box protein Pax-6) represses transcription of MAB21L2 [Pavlidis2021; PMID 19132093]

Intercellular roles and location: intracellular